MNXR155184: Transport of 15(R)-HEPE, Extracellular Space, Active Transport

Reaction: H(+) (MNXM1) [side 1] + ADP (MNXM40333) [side 1] + 15(R)-HEPE (MNXM733682) [side 2] + phosphate (MNXM9) [side 1] = ATP (MNXM3) [side 1] + 15(R)-HEPE (MNXM733682) [side 1] + H2O (WATER) [side 1]
Mass and charge balanced. Transport between compartments.

The same reaction in each source database:
- BiGG CE7081tm (Transport of 15(R)-HEPE, Extracellular Space, Active Transport): ADP C10H12N5O10P2 [cytosol] + H+ [cytosol] + Phosphate [cytosol] + 15(R)-HEPE [extracellular] = ATP C10H12N5O13P3 [cytosol] + H2O H2O [cytosol] + 15(R)-HEPE [cytosol]
- BiGG CE7081tr (Transport of 15(R)-HEPE, Endoplasmatic Reticulum, Active Transport): H+ [endoplasmic reticulum] + Phosphate [endoplasmic reticulum] + ADP C10H12N5O10P2 [endoplasmic reticulum] + 15(R)-HEPE [cytosol] = H2O H2O [endoplasmic reticulum] + ATP C10H12N5O13P3 [endoplasmic reticulum] + 15(R)-HEPE [endoplasmic reticulum]
- VMH CE7081tm: Water [cytosol] + ATP [cytosol] + 15(R)-HEPE [cytosol] => h [cytosol] + ADP [cytosol] + hydrogenphosphate [cytosol] + 15(R)-HEPE [extracellular]
- VMH CE7081tr: Water [endoplasmic reticulum] + ATP [endoplasmic reticulum] + 15(R)-HEPE [endoplasmic reticulum] => ADP [endoplasmic reticulum] + h [endoplasmic reticulum] + hydrogenphosphate [endoplasmic reticulum] + 15(R)-HEPE [cytosol]
